EC 3.4.22.15: cathepsin L (BRENDA) (part 19 of 22)

pH optimum:
- 3.3 (hydrolysis of collagen); Oryctolagus cuniculus [Mason 1984]
- 3.4 (assay at); Cricetulus griseus [Luo 2019]
- 3.5 (hydrolysis of collagen); Rattus norvegicus [Reddy 1992]
- 4.1 (hydrolysis of myosin); Oryctolagus cuniculus [Okitani 1980]
- 4.4 (assay at); Helicoverpa armigera [Yang 2017]
- 4.5; Aphis gossypii, Triatoma brasiliensis [Deraison 2004, Waniek 2012]
- 4.5 (hydrolysis of hemoglobin); Rattus norvegicus [Reddy 1992]
- 4.5 (with the substrate benzyloxycarbonyl-L-Phe-L-Arg-7-amido-4-trifluoromethylcoumarin); Dosidicus gigas [Cardenas-Lopez 2009]
- 4.5-5.5 (hydrolysis of elastin); Homo sapiens [Mason 1986b]
- 4.8 (gelatinolytic activity); Homo sapiens [BRENDA reference 755110]
- 5; Hypophthalmichthys molitrix, Apostichopus japonicus, Priacanthus macracanthus, Trypanosoma theileri [Liu 2006b, Zhu 2008a, Hu 2010, Rodrigues 2010]
- 5 (hydrolysis of azocasein, glucagon or benzoyl-Arg-NH2); Rattus norvegicus [Kirschke 1977]
- 5-5.5; Gallus gallus [Dufour 1987]
- 5-5.5 (hydrolysis of azocasein); Rattus norvegicus [Recklies 1985]
- 5-6; Spodoptera frugiperda [Johnson 2005]
- 5-6 (hydrolysis of benzyloxycarbonyl-Phe-Arg-4-methylcoumarin 7-amide); Gallus gallus [Dufour 1988]
- 5.2 (hydrolysis of azocasein); Oryctolagus cuniculus [Mason 1984]
- 5.2 (hydrolysis of benzyloxycarbonyl-Phe-Arg-4-methylcoumarin 7-amide); Schistosoma japonicum [Day 1995]
- 5.5; Decapterus maruadsi, Homo sapiens, Haliotis discus hannai, Clonorchis sinensis [Zhong 2012, Korenc 2015, Shen 2015, Ma 2019]
- 5.5 (assay at); Homo sapiens, Trypanosoma brucei rhodesiense [Ayesa 2009, Beavers 2008, Tamhane 2016, Jefferson 2016]
- 5.5 (hydrolysis of benzyloxycarbonyl-Phe-Arg-4-methylcoumarin 7-amide); Cavia porcellus [McDonald 1988]
- 5.5-6 (hydrolysis of benzyloxycarbonyl-Phe-Arg-4-methylcoumarin 7-amide); Cyprinus carpio [Aranishi 1997]
- 5.6 (assay at); Homo sapiens [Dana 2019]
- 5.6 (hydrolysis of benzyloxycarbonyl-Phe-Arg-4-methylcoumarin 7-amide); Oncorhynchus keta [Yamashita 1990]
- 6 (assay at); Homo sapiens [Parker 2015]
- 6 (free and complexed enzyme); Ovis aries [Dennison 1992]
- 6 (hydrolysis of benzyloxycarbonyl-Phe-Arg-4-methylcoumarin 7-amide); Oryctolagus cuniculus, Homo sapiens [Mason 1984, Nomura 1996]
- 6 (hydrolysis of benzyloxycarbonyl-Phe-Arg-4-methylcoumarin 7-amide and benzyloxycarbonyl-Arg-Arg-4-methylcoumarin 7-amide); Homo sapiens [Baricos 1988]
- 6-7; Fasciola hepatica, Fasciola gigantica [Norbury 2011]
- 6.1; Agama stellio stellio [Al-Jassabi 2000]
- 6.5; Toxoplasma gondii, Fasciola gigantica [Huang 2009, Sansri 2013]
- 6.5 (assay at); Leishmania mexicana [de Sousa 2015]
- 6.5 (assay at 28°C); Homo sapiens [dos Reis 2008]
- 6.5 (hydrolysis of phosphorylase a); Paramecium tetraurelia [V÷lkel 1996]
- 7 (hydrolysis of benzyloxycarbonyl-Phe-Arg-4-methylcoumarin 7-amide); Papio ursinus [Coetzer 1995]
- 7 (removal of the Ca-sensitivity of ATPase activity of myofibrils); Oryctolagus cuniculus [Okitani 1980]
- 7.4 (in vivo assay at); Homo sapiens, Trypanosoma brucei brucei [Jefferson 2016]
- 7.5; Misgurnus mizolepis, Clostridioides difficile [Ahn 2010, Janoir 2007]
- 8; Patiria pectinifera [Lee 2012]

pH range:
- 10 (30% of maximum activity); Clostridioides difficile [Janoir 2007]
- 3-6.5; Spodoptera frugiperda [Johnson 2005]
- 3-6.5 (activity range. Protein fragmentation by the enzyme does not occur at pH 7.0 at both 25°C and 37°C, suggesting that the protease is nearly inactive under neutral pH conditions. At pH 5.0 and 6.0, while the fragmentation is barely detectable at 25°C, it is pronounced at 37°C); Cricetulus griseus [Luo 2019]
- 3-7 (pH 3.0: 40-50% of maximal activity, pH 7.0: 20-30% of maximal activity); Rattus norvegicus [Kirschke 1977]
- 3.3-3.8 (about 60% of maximal activity at pH 3.0 and at pH 3.8, hydrolysis of collagen); Oryctolagus cuniculus [Mason 1984]
- 3.5-5.5 (more than 50% activity between pH 3.5 and 5.5); Triatoma brasiliensis [Waniek 2012]
- 3.5-6 (about 70% of the maximum activity at pH 3.5 and about 45% of the maximum activity at pH 6.0 with the substrate benzyloxycarbonyl-L-Phe-L-Arg-7-amido-4-trifluoromethylcoumarin); Dosidicus gigas [Cardenas-Lopez 2009]
- 3.5-6 (hydrolysis of collagen is 5fold faster at pH 3.5 than at pH 6.0); Rattus norvegicus [Kirschke 1982]
- 3.5-8 (more than 80% of maximum activity); Clostridioides difficile [Janoir 2007]
- 4-6 (pH 4.0: about 50% of maximal activity, pH 6.0: about 15% of maximal activity); Homo sapiens [Mason 1986b]
- 4-6.5 (more than 50% activity between pH 4.0 and 6.5, cathepsin L has almost no activity at pH values above 7.0); Decapterus maruadsi [Zhong 2012]
- 4-7 (hydrolysis of benzyloxycarbonyl-Phe-Arg-4-methylcoumarin 7-amide); Homo sapiens [Nomura 1996]
- 4-8 (over 50% of maximal activity within this range, profile overview); Clonorchis sinensis [Ma 2019]
- 4.2-4.8 (the rate of trypsin inactivation is strongly pH dependent in the range between 4.2 and 4.8 in the presence of Ca2+); Homo sapiens [Wartmann 2010]
- 4.2-6.7 (pH 4.2: about 50% of maximal activity, pH 6.7: about 35% of maximal activity, hydrolysis of benzyloxycarbonyl-Phe-Arg-4-methylcoumarin 7-amide); Oncorhynchus keta [Yamashita 1990]
- 4.5-6; Aphis gossypii [Deraison 2004]
- 4.5-6.5 (pH 4.5: about 75% of maximal activity, pH 6.5: about 60% of maximal activity, hydrolysis of azocasein); Oryctolagus cuniculus [Mason 1984]
- 4.5-9 (50% of maximal activity at pH 4.5 and at pH 9.0, hydrolysis of phosphorylase a); Paramecium tetraurelia [V÷lkel 1996]
- 5 (rapid decrease in activity above); Apostichopus japonicus [Zhu 2008a]
- 5-6 (over 50% of maximal activity within this range, profile overview); Haliotis discus hannai [Shen 2015]
- 5.2-5.8 (the rate of trypsin inactivation is strongly pH dependent in the range between 5.2 and 5.8 in the absence of Ca2+); Homo sapiens [Wartmann 2010]
- 5.5-6.5 (pH 5.5: about 60% of maximal activity, pH 6.5: about 65% of maximal activity, hydrolysis of benzyloxycarbonyl-Phe-Arg-4-methycoumarin 7-amide); Oryctolagus cuniculus [Mason 1984]
- 5.5-6.8 (the activity is higher at pH 5.5 compared to pH 6.8); Homo sapiens [Korenc 2015]
- 5.5-8 (more than 50% activity between pH 5.5 and 8.0); Fasciola gigantica [Sansri 2013]
- 6-10; Misgurnus mizolepis [Ahn 2010]

Temperature optimum:
- 25 °C (assay at); Trypanosoma brucei rhodesiense, Leishmania mexicana [Jefferson 2016, de Sousa 2015]
- 28 °C (assay at); Homo sapiens [Korenc 2015]
- 28 °C (assay at pH 6.5); Homo sapiens [dos Reis 2008]
- 30 °C (assay at); Homo sapiens [Tamhane 2016]
- 35 °C; Haliotis discus hannai [Shen 2015]
- 37 assay at; Homo sapiens, Taenia solium [Sosnowski 2016, Leon-Janampa 2019]
- 37 °C (assay at); Homo sapiens, Cricetulus griseus, Helicoverpa armigera [Parker 2015, Luo 2019, Yang 2017, BRENDA reference 755110]
- 37 °C (in vivo assay at); Homo sapiens, Trypanosoma brucei brucei [Jefferson 2016]
- 40 °C; Misgurnus mizolepis [Ahn 2010]
- 42 °C; Clonorchis sinensis [Ma 2019]
- 50 °C; Apostichopus japonicus [Zhu 2008a]
- 50 °C (hydrolysis of benzyloxycarbonyl-Phe-Arg-4-methylcoumarin 7-amide); Cyprinus carpio [Aranishi 1997]
- 55 °C; Hypophthalmichthys molitrix, Decapterus maruadsi [Liu 2006b, Zhong 2012]
- 55 °C (with the substrate benzyloxycarbonyl-L-Phe-L-Arg-7-amido-4-trifluoromethylcoumarin); Dosidicus gigas [Cardenas-Lopez 2009]
- 56 °C; Paramecium tetraurelia [V÷lkel 1996]

Temperature range:
- protein fragmentation by the enzyme does not occur at pH 7.0 at both 25°C and 37°C, suggesting that the protease is nearly inactive under neutral pH conditions. At pH 5.0 and 6.0, while the fragmentation is barely detectable at 25°C, it is pronounced at 37°C; Cricetulus griseus [Luo 2019]
- 10-50 °C (over 50% of maximal activity within this range, profile overview); Haliotis discus hannai [Shen 2015]
- 30 °C (less than half maximal activity below 30°C and above 60°C); Cyprinus carpio [Aranishi 1997]
- 40-65 °C (more than 50% activity between 40 and 65°C); Decapterus maruadsi [Zhong 2012]
- 40-70 °C (about 60% of the maximum activity at 40°C and at 70°C with the substrate benzyloxycarbonyl-L-Phe-L-Arg-7-amido-4-trifluoromethylcoumarin); Dosidicus gigas [Cardenas-Lopez 2009]

pI:
- 4.7 (calculated value from mature cathepsin L); Homo sapiens [Fairhead 2008a]
- 5.3 (calculated value from procathepsin L); Homo sapiens [Fairhead 2008a]
- 5.5; Agama stellio stellio [Al-Jassabi 2000]
- 6.7 (sequence calculation); Haliotis discus hannai [Shen 2015]
- 7.5 (isoelectric focusing); Clostridioides difficile [Janoir 2007]
- 8.6 (calculated from amino acid sequence); Cristaria plicata [Hu 2014]

pH stability:
- 3.5-6.6 (over 50% activity remaining, profile overview); Haliotis discus hannai [Shen 2015]
- 3.6-6.2 (activity of cathepsin L increases from pH 3.6 to 6.2 and is independent of the calcium concentration, The rate of trypsin inactivation by cathepsin L is thus approximately 10 times faster at pH 4.0 than at pH 5.5); Homo sapiens [Wartmann 2010]
- 4-7 (at pH 4.0 and 5.0 activity decreases slowly and remains at 38.86% and 48.54%, respectively, after incubation at 45°C for 120 min, at pH 7.0, activity of cathepsin L decreases sharply to about 10% residual activity after incubation at 45°C for 10 min); Gadus chalcogrammus [Hu 2007b]
- 4-9 (after incubation for 2 h at 37°C in AMT buffers (100 mM sodium acetate, 100 mM MES, 200 mM Tris, 1 mM EDTA), the isoform CatL1G shows residual activities of about 30% at pH 4.0, about 75% at pH 5.0, about 85% at pH 6.0, about 45% at pH 7.0, and about 10% at pH 8.0-9.0. Isoform CatL1G retains 25% activity after 2 h at pH 7.5, but retains over 80% activity over 4 h at pH 5.5 and 50% over 24 h); Fasciola gigantica [Norbury 2011]
- 4-9 (isoform CatL5 undergoes significant autoprocessing if the pH of the yeast media is allowed to drop below pH 6.0. After incubation for 2 h at 37°C in AMT buffers (100 mM sodium acetate, 100 mM MES, 200 mM Tris, 1 mM EDTA), the isoform CatL5 shows residual activities of about 30% at pH 4.0-5.0, about 60% at pH 6.0, about 85% at pH 7.0, about 100% at pH 8.0, and about 60% at pH 9.0. Isoform CatL5 and mutant CatL5 L69W retain more than 90% activity after 4 h incubation at pH 7.5 and about 40% activity after incubation for 24 h); Fasciola hepatica [Norbury 2011]
- 4.5-5.5 (37°C, 24 h, more than 70% of the activity is retained); Homo sapiens [Mason 1985]
- 4.5-6.5 (37°C, 1 h, stable); Oryctolagus cuniculus [Okitani 1980]
- 5 (40 min, 10% loss of activity); Gallus gallus [Dufour 1988]
- 5-6.5 (stable); Cyprinus carpio [Aranishi 1997]
- 5-8.5 (the enzyme remains stable at neutral and alkaline pH (8.5), its activity is greatly decreased at pH 5.0 (lysosomal pH) and below); Misgurnus mizolepis [Ahn 2010]
- 5.5-6 (maximally stable); Ovis aries [Dennison 1992]
- 7 (10 min, 97% loss of activity); Gallus gallus [Dufour 1988]
- 7 (15 min, 85% loss of activity); Homo sapiens [Mason 1985]
- 7 (at 50°C, the enzyme remains stable at pH 7.0); Priacanthus macracanthus [Hu 2010]
- 7.2-7.4 (37°C, stable); Rattus norvegicus [Recklies 1985]
- 7.4 (2 min, 97% loss of activity); Gallus gallus [Dufour 1987]
- 7.5 (37°C, 1 h, unstable above); Oryctolagus cuniculus [Okitani 1980]
- 8 (40°C, 60 min, stable); Rattus norvegicus [Recklies 1985]
- 8 (the mature form of cathepsin L exhibits very little activity at pH 8.0 and is largely unfolded); Homo sapiens [Fairhead 2008a]

Thermal stability:
- 20 °C (purified native enzyme, pH 5.5, completely stable up to); Haliotis discus hannai [Shen 2015]
- 20-50 °C (the enzyme is stable between 20 and 50°C, but activity drops above 60°C); Patiria pectinifera [Lee 2012]
- 25 °C (after incubation at 25°C for 120 min 73-86% of the original activity remain); Gadus chalcogrammus [Hu 2007b]
- 25-37 °C (the activity of CATL decays at substrate concentrations higher than 0.01 mM, in a concentration-dependent manner. The activity of CATL is unaltered at saturation concentrations of substrate when the protease is assayed at 37°C); Trypanosoma brucei [Costa 2012]
- 35 °C (about, purified native enzyme, pH 5.5, loss of 50% activity); Haliotis discus hannai [Shen 2015]
- 35 °C (purified native enzyme, pH 5.5, inactivation); Haliotis discus hannai [Shen 2015]
- 37 °C (pH 4.5-5.5, 24 h, more than 70% of the activity is retained); Homo sapiens [Mason 1985]
- 40 °C (stable below); Cyprinus carpio, Apostichopus japonicus [Aranishi 1997, Zhu 2008a]
- 40-65 °C (the enzyme exhibits a higher hydrolytic activity on surimi protein at 65°C than at 40°C); Hypophthalmichthys molitrix [Liu 2006b]
- 55 °C (10 min, 55% residual activity); Apostichopus japonicus [Zhu 2008a]
- 55 °C (in the absence of bovine serum albumin, the enzyme activity of cathepsin L decreases to around 60% after incubation at 55°C for 10 min, and is about 40% after 30 min. In the presence of 2% bovine serum albumin, the thermal stability of cathepsin L increases significantly); Decapterus maruadsi [Zhong 2012]
- 57 °C (pH 6.0, 10 min, 50% loss of activity); Oryctolagus cuniculus [Okitani 1980]
- 70 °C (pH 6.0, 10 min, complete loss of activity); Oryctolagus cuniculus [Okitani 1980]

Stability:
- heparin reduces the stability of the pro form of cathepsin L at pH 5 by binding to a putative heparin binding motif (BBXB) in the pro-domain, in contrast heparin only slightly destabilizes the mature cathepsin L domain; Homo sapiens [Fairhead 2008a]
- MHC class II-associated invariant chain fragment from human kidney that has stabilizing effect on the enzyme; Homo sapiens [Ogrinc 1993]
- testican-1 stabilizes at neutral pH; Homo sapiens [Bocock 2003]
- very susceptible to loss of activity through autolysis; Rattus norvegicus [Kirschke 1982]
- when no reducing agents are present in the assay environment, the activity of cathepsin L is markedly slowed down, and the rate of product formation is reduced by about half; Homo sapiens [Pietra 2014]

Storage:
- -20°C, pH 7.0, 50% loss of activity after 1 month; Rattus norvegicus [Recklies 1985]
- -20°C, stable for a few weeks; Rattus norvegicus [Bando 1986]
- 4°C, remarkable loss of activity; Rattus norvegicus [Kirschke 1977]

Crystal structure:
- chimera C25S/S24A/W26Y/M161L/D162N/G164A/V165M/E159S/D160S/E153S/P154S plus 173ESTESDNN180 to ISNNQ to 1.5 A resolution. Structure is almost identical to cathepsin L; Homo sapiens [Fairhead 2008c]
- crystal structure of the major histocompatibility complex class II-associated p41 li fragment bound to cathepsin L; Homo sapiens [Guncar 1999]
- docking studies using inhibitor S-[2-[(2-ethylphenyl)amino]-2-oxoethyl] 2-[(2S)-2-[(tert-butoxycarbonyl)amino]-3-(1H-indol-3-yl)propanoyl]hydrazinecarbothioate reveal the simultaneous occupation of the S2, S3, and S1' subsites by hydrophobic and aromatic functionalities of the thiocarbazate. A key hydrogen bond is observed between the Gly66 backbone NH and the amino acid derived carbonyl of the diacyl hydrazine; Homo sapiens [Myers 2008]
- enzyme complexed with E-64; Homo sapiens [Fujishima 1997]
- hanging drop vapor diffusion method, 1.9 A X-ray structure of the complex of cathepsin L with the inhibitor 13; Homo sapiens [Chowdhury 2002]
- hanging drop vapour diffusion method with 17% (w/v) polyethylene glycol 8000 and 0.2 M ammonium sulfate; Homo sapiens [Chowdhury 2008]
- homology modeling of the mature domain using human cathepsin L as a template. Enzyme contains a non-canonical aspartic acid at the base of the predicted active site S2 pocket, which limits substrate access; Toxoplasma gondii [Huang 2009]
- in complex with inhibitor biphenylacetyl-(Nepsilon-biphenylacetyl)-L-Lys-D-Arg-L-Tyr-N-phenylethyl, hanging drop vapor diffusion method, using 19%(w/v) polyethylene glycol 8000 and 200 mM ammonium sulfate, or in complex with inhibitor biphenylacetyl-(Nepsilon-biphenylacetyl)L-Lys-D-Arg-L-Phe-N-phenylethyl hanging drop vapor diffusion method, using 25% (w/v) polyethylene glycol 8000 and 200 mM ammonium sulfate, or in complex with biphenylacetyl-M-Cys-D-Arg-L-Phe-N-phenylethyl, hanging drop vapor diffusion method, using 30% (w/v) polyethylene glycol 8000 and 200 mM ammonium sulfate; Homo sapiens [Shenoy 2009]
- in complex with inhibitor Phe-Tyr-(OBut)-COCHO, hanging drop vapor diffusion method, using 15% (w/v) PEG 8K and 200 mM ammonium sulfate, pH 4.8. In complex with inhibitor Phe-Tyr-(tert-Bu)-diazomethylketone, hanging drop vapor diffusion method, using 30% (w/v) PEG 8K and 200 mM ammonium sulfate, pH 5.2; Homo sapiens [Shenoy 2011]
- in complex with propeptide, sitting drop vapor diffusion method, using 40% (w/v) polyethylene glycol 8000, 0.1 M ammonium bromide, and 0.1 M sodium citrate, at pH 4.0 and 25°C; Toxoplasma gondii [Larson 2009]
- modelling 3D-structure of cathepsin L (PDB entry 1ICF), analysing residues binding the inhibitor p41-fragment, comparing binding sites of different Cathepsins; Homo sapiens, Mus musculus [Mihelic 2008]
- molecular docking study with inhibitor S-[2-[(2-ethylphenyl)amino]-2-oxoethyl] 2-[(2S)-2-[(tert-butoxycarbonyl)amino]-3-(1H-indol-3-yl)propanoyl]hydrazinecarbothioate using the structure of papain/CLIK-148, PDB entry 1cvz; Homo sapiens [Shah 2008]
- molecular modeling of complex with fragment p41 of major histocompatibility complex class II-associated invariant chain; Mus musculus, Homo sapiens [Mihelic 2008]
- purified inactivated cathepsin L mutant C25S, method optimization, rod-shaped crystals grow within 2 weeks in 0.1 M bis-Tris-HCl, pH 5.5, and 2 M ammonium sulfate, cube-shaped crystals grow within 2 weeks in 0.11 M HEPES-NaOH, pH 7.5, and 2.14 M ammonium sulfate, X-ray diffraction structure determination and analysis at 1.42 A resolution. The cathepsin L molecule is cleaved autocatalytically, with the cleaved region trapped in the active site cleft of the neighboring molecule demonstrated remaining low levels of catalytic activity; Homo sapiens [Sosnowski 2016]
- the inactive C25A cathepsin L mutant is cocrystallized with a histone H3 peptide covering residues 19-33 of the human histone H3 tail (QLATKAARKSAPATG), sitting drop vapor diffusion method, using 10% (v/v) isopropanol, 0.1 M sodium acetate trihydrate, pH 4.0, 22% polyethylene glycol 6000. The final crystallization condition for the apo-mC25A crystals is 0.2 M ammonium sulfate, 0.1 M sodium acetate trihydrate, pH 4.6, 30% (w/v) polyethylene glycol 2000 monomethylether; Homo sapiens [Adams-Cioaba 2011]

References:
[Baricos 1988] Baricos, W.H.; Zhou, Y.; Mason, R.W.; Barrett, A.J. Human kidney cathepsins B and L. Characterization and potential role in degradation of glomerular basement membrane (1988), Biochem. J., 252, 301-304.
[Dufour 1988] Dufour, E.; Dive, V.; Toma, F. Delineation of chicken cathepsin L secondary structure; relationship between pH dependence activity and helix content (1988), Biochim. Biophys. Acta, 955, 58-64.
[McDonald 1988] McDonald, J.K.; Kadkhodayan, S. Cathepsin L: a latent proteinase in guinea pig sperm (1988), Biochem. Biophys. Res. Commun., 151, 827-835.
[Dufour 1987] Dufour, E.; Obled, A.; Valin, C.; Bechet, D.; Ribadeau-Dumas, B.; Huet, J.C. Purification and amino acid sequence of chicken liver cathepsin L (1987), Biochemistry, 26, 5689-5695.
[Bando 1986] Bando, Y.; Kominami, E.; Katunuma, N. Purification and tissue distribution of rat cathepsin L (1986), J. Biochem., 100, 35-42.
[Mason 1986b] Mason, R.W.; Johnson, D.A.; Barrett, A.J.; Chapman, H.A. Elastinolytic activity of human cathepsin L (1986), Biochem. J., 233, 925-927.
[Recklies 1985] Recklies, A.D.; Mort, J.S. Rat mammary gland in culture secretes a stable high molecular weight form of cathepsin L (1985), Biochem. Biophys. Res. Commun., 131, 402-407.
[Mason 1985] Mason, R.W.; Green, G.D.J.; Barrett, A.J. Human liver cathepsin L (1985), Biochem. J., 226, 233-241.
[Guncar 1999] Guncar, G.; Pungercic, G.; Klemencic, I.; Turk, V.; Turk, D. Crystal structure of HMC class II-associated p41 li fragment bound to cathepsin I reveals the structural basis for differentiation between cathepsin L and S (1999), EMBO J., 18, 793-803.
[Mason 1984] Mason, R.W.; Taylor, M.A.J.; Etherington, D.J. The purification and properties of cathepsin L from rabbit liver (1984), Biochem. J., 217, 209-217.
[Kirschke 1982] Kirschke, H.; Kembhavi, A.A.; Bohley, P.; Barrett, A.J. Action of rat liver cathepsin L on collagen and other substrates (1982), Biochem. J., 201, 376-372.
[Aranishi 1997] Aranishi, F.; Ogata, H.; Hara, K.; Osatomi, K.; Ishihara, T.M. Purification and characterization of cathepsin L from hepatopancreas of carp Cyprinus carpio (1997), Comp. Biochem. Physiol. B, 118, 531-537.
[Okitani 1980] Okitani, A.; Matsukura, U.; Kato, H.; Fujimaki, M. Purification and some properties of a myofibrillar protein-degrading protease, cathepsin L, from rabbit skeletal muscle (1980), J. Biochem., 87, 1133-1143.
[Kirschke 1977] Kirschke, H.; Langner, J.; Wiederanders, B.; Ansorge, S.; Bohley, P. Cathepsin L. A new proteinase from rat-liver lysosomes (1977), Eur. J. Biochem., 74, 293-301.
[Coetzer 1995] Coetzer, T.H.T.; Dennehy, K.M.; Pike, R.N.; Dennison, C. Baboon (Papio ursinus) cathepsin L: purification, characterization and comparison with human and sheep cathepsin L (1995), Comp. Biochem. Physiol. B, 112, 429-439.
[Fujishima 1997] Fujishima, A.; Imai, Y.; Nomura, T.; Fujisawa, Y.; Yamamoto, Y.; Sugawara, T. The crystal structure of human cathepsin L complexed with E-64 (1997), FEBS Lett., 407, 47-50.
[Ogrinc 1993] Ogrinc, T.; Dolenc, I.; Ritonja, A.; Turk, V. Purification of the complex of cathepsin L and the MHC class II-associated invariant chain fragment from human kidney (1993), FEBS Lett., 336, 555-559.
[V÷lkel 1996] V÷lkel, H.; Kurz, U.; Linder, J.; Klumpp, S.; Gnau, V.; Jung, G.; Schultz, J.E. Cathepsin L is an intracellular and extracellular protease in Paramecium tetraurelia. Purification, cloning, sequencing and specific inhibition by its expressed propeptide (1996), Eur. J. Biochem., 238, 198-206.
[Reddy 1992] Reddy, C.K.; Dhar, S.C. Purification and characterization of collagenolytic property of renal cathepsin L from arthritic rat (1992), Int. J. Biochem., 24, 1465-1473.
[Day 1995] Day, S.R.; Dalton, J.P.; Clough, K.A.; Leonardo, L.; Tiu, W.U.; Brindley, P.J. Characterization and cloning of the cathepsin L proteinase of Schistosoma japonicum (1995), Biochem. Biophys. Res. Commun., 217, 1-9.
[Nomura 1996] Nomura, T.; Fujishima, A.; Fujisawa, Y. Characterization and crystallization of recombinant human cathepsin L (1996), Biochem. Biophys. Res. Commun., 228, 792-796.
[Yamashita 1990] Yamashita, M.; Konagaya, S. Purification and characterization of cathepsin I from the white muscle of chum salmon, Oncorhynchus keta (1990), Comp. Biochem. Physiol. B, 96, 247-252.
[Dennison 1992] Dennison, C.; Pike, R.; Coetzer, T.; Kirk, K. Characterization of the activity and stability of single-chain cathepsin L and of proteolytically active cathepsin L/cystatin complexes (1992), Biol. Chem. Hoppe-Seyler, 373, 419-425.
[Al-Jassabi 2000] Al-Jassabi, S. Purification and characterization of cathepsin L from skeletal muscle of the lizard Agama stellio stellio (2000), Biochemistry (Moscow), 65, 959-962.
[Bocock 2003] Bocock, J.P.; Edgell, C.J.; Marr, H.S.; Erickson, A.H. Human proteoglycan testican-1 inhibits the lysosomal cysteine protease cathepsin L (2003), Eur. J. Biochem., 270, 4008-4015.
[Chowdhury 2002] Chowdhury, S.F.; Sivaraman, J.; Wang, J.; Devanathan, G.; Lachance, P.; Qi, H.; Menard, R.; Lefebvre, J.; Konishi, Y.; Cygler, M.; Sulea, T.; Purisima, E.O. Design of noncovalent inhibitors of human cathepsin L. From the 96-residue proregion to optimized tripeptides (2002), J. Med. Chem., 45, 5321-5329.
[Johnson 2005] Johnson, G.D.; Jiang, W. Characterization of cathepsin L secreted by Sf21 insect cells (2005), Arch. Biochem. Biophys., 444, 7-14.
[Deraison 2004] Deraison, C.; Darboux, I.; Duportets, L.; Gorojankina, T.; Rahbe, Y.; Jouanin, L. Cloning and characterization of a gut-specific cathepsin L from the aphid Aphis gossypii (2004), Insect Mol. Biol., 13, 165-177.
[Fairhead 2008a] Fairhead, M.; Kelly, S.M.; van der Walle, C.F. A heparin binding motif on the pro-domain of human procathepsin L mediates zymogen destabilization and activation (2008), Biochem. Biophys. Res. Commun., 366, 862-867.
[Hu 2007b] Hu, Y.; Morioka, K.; Itoh, Y. Hydrolysis of surimi paste from walleye pollock (Theragra chalcogramma) by cysteine proteinase cathepsin L and effect of the proteinase inhibitor (E-64) on gelation (2007), Food Chem., 104, 702-708.
[Liu 2006b] Liu, H.; Yin, L.; Zhang, N.; Li, S.; Ma, C. Purification and characterization of cathepsin L from the muscle of silver carp (Hypophthalmichthys molitrix) (2006), J. Agric. Food Chem., 54, 9584-9591.
[Chowdhury 2008] Chowdhury, S.F.; Joseph, L.; Kumar, S.; Tulsidas, S.R.; Bhat, S.; Ziomek, E.; Menard, R.; Sivaraman, J.; Purisima, E.O. Exploring inhibitor binding at the S subsites of cathepsin L (2008), J. Med. Chem., 51, 1361-1368.
[Myers 2008] Myers, M.C.; Shah, P.P.; Beavers, M.P.; Napper, A.D.; Diamond, S.L.; Smith, A.B.; Huryn, D.M. Design, synthesis, and evaluation of inhibitors of cathepsin L: Exploiting a unique thiocarbazate chemotype (2008), Bioorg. Med. Chem. Lett., 18, 3646-3651.
[Ayesa 2009] Ayesa, S.; Lindquist, C.; Agback, T.; Benkestock, K.; Classon, B.; Henderson, I.; Hewitt, E.; Jansson, K.; Kallin, A.; Sheppard, D.; Samuelsson, B. Solid-phase parallel synthesis and SAR of 4-amidofuran-3-one inhibitors of cathepsin S: effect of sulfonamides P3 substituents on potency and selectivity (2009), Bioorg. Med. Chem., 17, 1307-1324.
[Zhu 2008a] Zhu, B.W.; Zhao, L.L.; Sun, L.M.; Li, D.M.; Murata, Y.; Yu, L.; Zhang, L. Purification and characterization of a cathepsin L-like enzyme from the body wall of the sea cucumber Stichopus japonicus (2008), Biosci. Biotechnol. Biochem., 72, 1430-1437.
[Fairhead 2008c] Fairhead, M.; Johnson, K.A.; Kowatz, T.; McMahon, S.A.; Carter, L.G.; Oke, M.; Liu, H.; Naismith, J.H.; van der Walle, C.F. Crystal structure and silica condensing activities of silicatein alpha-cathepsin L chimeras (2008), Chem. Commun. (Camb. ), 15, 1765-1767.
[dos Reis 2008] dos Reis, F.C.; Smith, B.O.; Santos, C.C.; Costa, T.F.; Scharfstein, J.; Coombs, G.H.; Mottram, J.C.; Lima, A.P. The role of conserved residues of chagasin in the inhibition of cysteine peptidases (2008), FEBS Lett., 582, 485-490.
[Mihelic 2008] Mihelic, M.; Dobersek, A.; Guncar, G.; Turk, D. Inhibitory fragment from the p41 form of invariant chain can regulate activity of cysteine cathepsins in antigen presentation (2008), J. Biol. Chem., 283, 14453-14460.
[Beavers 2008] Beavers, M.P.; Myers, M.C.; Shah, P.P.; Purvis, J.E.; Diamond, S.L.; Cooperman, B.S.; Huryn, D.M.; Smith, A.B. Molecular docking of cathepsin L inhibitors in the binding site of papain (2008), J. Chem. Inf. Model., 48, 1464-1472.
[Huang 2009] Huang, R.; Que, X.; Hirata, K.; Brinen, L.S.; Lee, J.H.; Hansell, E.; Engel, J.; Sajid, M.; Reed, S. The cathepsin L of Toxoplasma gondii (TgCPL) and its endogenous macromolecular inhibitor, toxostatin (2009), Mol. Biochem. Parasitol., 164, 86-94.
[Shah 2008] Shah, P.P.; Myers, M.C.; Beavers, M.P.; Purvis, J.E.; Jing, H.; Grieser, H.J.; Sharlow, E.R.; Napper, A.D.; Huryn, D.M.; Cooperman, B.S.; Smith, A.B.; Diamond, S.L. Kinetic characterization and molecular docking of a novel, potent, and selective slow-binding inhibitor of human cathepsin L (2008), Mol. Pharmacol., 74, 34-41.
[Ahn 2010] Ahn, S.J.; Sung, J.H.; Kim, N.Y.; Lee, A.R.; Jeon, S.J.; Lee, J.S.; Kim, J.K.; Chung, J.K.; Lee, H.H. Molecular cloning, expression, and characterization of cathepsin L from mud loach (Misgurnus mizolepis) (2010), Appl. Biochem. Biotechnol., 162, 1858-1871.
[Cardenas-Lopez 2009] Cardenas-Lopez, J.; Haard, N. Identification of a cysteine proteinase from Jumbo squid (Dosidicus gigas) hepatopancreas as cathepsin L (2009), Food Chem., 112, 442-447.
[Wartmann 2010] Wartmann, T.; Mayerle, J.; Kaehne, T.; Sahin-Toth, M.; Ruthenbuerger, M.; Matthias, R.; Kruse, A.; Reinheckel, T.; Peters, C.; Weiss, F.U.; Sendler, M.; Lippert, H.; Schulz, H.U.; Aghdassi, A.; Dummer, A.; Teller, S.; Halangk, W.; Lerch, M.M. Cathepsin L inactivates human trypsinogen, whereas cathepsin L-deletion reduces the severity of pancreatitis in mice (2010), Gastroenterology, 138, 726-737.
[Larson 2009] Larson, E.T.; Parussini, F.; Huynh, M.H.; Giebel, J.D.; Kelley, A.M.; Zhang, L.; Bogyo, M.; Merritt, E.A.; Carruthers, V.B. Toxoplasma gondii cathepsin L is the primary target of the invasion-inhibitory compound morpholinurea-leucyl-homophenyl-vinyl sulfone phenyl (2009), J. Biol. Chem., 284, 26839-26850.
[Shenoy 2009] Shenoy, R.T.; Chowdhury, S.F.; Kumar, S.; Joseph, L.; Purisima, E.O.; Sivaraman, J. A combined crystallographic and molecular dynamics study of cathepsin L retrobinding inhibitors (2009), J. Med. Chem., 52, 6335-6346.
[Hu 2010] Hu, Y.; Morioka, K.; Itoh, Y. Participation of cysteine protease cathepsin L in the gel disintegration of red bulleye (Priacanthus macracanthus) surimi gel paste (2010), J. Sci. Food Agric., 90, 370-375.
[Rodrigues 2010] Rodrigues, A.C.; Garcia, H.A.; Ortiz, P.A.; Cortez, A.P.; Martinkovic, F.; Paiva, F.; Batista, J.S.; Minervino, A.H.; Campaner, M.; Pral, E.M.; Alfieri, S.C.; Teixeira, M.M. Cysteine proteases of Trypanosoma (Megatrypanum) theileri: Cathepsin L-like gene sequences as targets for phylogenetic analysis, genotyping diagnosis (2010), Parasitol. Int., 59, 318-325.
[Costa 2012] Costa, T.F.; Reis, F.C.; Lima, A.P. Substrate inhibition and allosteric regulation by heparan sulfate of Trypanosoma brucei cathepsin L (2012), Biochim. Biophys. Acta, 1824, 493-501.
[Norbury 2011] Norbury, L.J.; Beckham, S.; Pike, R.N.; Grams, R.; Spithill, T.W.; Fecondo, J.V.; Smooker, P.M. Adult and juvenile Fasciola cathepsin L proteases: different enzymes for different roles (2011), Biochimie, 93, 604-611.
[Shenoy 2011] Shenoy, R.T.; Sivaraman, J. Structural basis for reversible and irreversible inhibition of human cathepsin L by their respective dipeptidyl glyoxal and diazomethylketone inhibitors (2011), J. Struct. Biol., 173, 14-19.
[Adams-Cioaba 2011] Adams-Cioaba, M.A.; Krupa, J.C.; Xu, C.; Mort, J.S.; Min, J. Structural basis for the recognition and cleavage of histone H3 by cathepsin L (2011), Nat. Commun., 2, 197.
[Janoir 2007] Janoir, C.; Pechine, S.; Grosdidier, C.; Collignon, A. Cwp84, a surface-associated protein of Clostridium difficile, is a cysteine protease with degrading activity on extracellular matrix proteins (2007), J. Bacteriol., 189, 7174-7180.
[Sansri 2013] Sansri, V.; Changklungmoa, N.; Chaichanasak, P.; Sobhon, P.; Meemon, K. Molecular cloning, characterization and functional analysis of a novel juvenile-specific cathepsin L of Fasciola gigantica (2013), Acta Trop., 128, 76-84.
[Lee 2012] Lee, A.R.; Bak, H.J.; Kim, N.Y.; Kim, M.S.; Go, H.J.; Han, J.W.; Ahn, S.J.; Park, N.G.; Chung, J.K.; Lee, H.H. Cloning, heterologous expression, and enzymatic characterization of cathepsin L from starfish (Asterina pectinifera) (2012), Biosci. Biotechnol. Biochem., 76, 2342-2346.
[Pietra 2014] Pietra, D.; Borghini, A.; Ricci, C.; Bianucci, A.M. Enzyme kinetics studies on 29-kDa human liver cathepsin L (2014), Chem. Biol. Drug Des., 84, 648-658.
[Hu 2014] Hu, X.; Hu, X.; Hu, B.; Wen, C.; Xie, Y.; Wu, D.; Tao, Z.; Li, A.; Gao, Q. Molecular cloning and characterization of cathepsin L from freshwater mussel, Cristaria plicata (2014), Fish Shellfish Immunol., 40, 446-454.
[Zhong 2012] Zhong, C.; Cai, Q.; Liu, G.; Sun, L.; Hara, K.; Su, W.; Cao, M. Purification and characterisation of cathepsin L from the skeletal muscle of blue scad (Decapterus maruadsi) and comparison of its role with myofibril-bound serine proteinase in the degradation of myofibrillar proteins (2012), Food Chem., 133, 1560-1568.
[Waniek 2012] Waniek, P.; Pacheco Costa, J.; Jansen, A.; Costa, J.; Araujo, C. Cathepsin L of Triatoma brasiliensis (Reduviidae, Triatominae): Sequence characterization, expression pattern and zymography (2012), J. Insect Physiol., 58, 178-187.
[Tamhane 2016] Tamhane, T.; Lllukkumbura, R.; Lu, S.; Maelandsmo, G.M.; Haugen, M.H.; Brix, K. Nuclear cathepsin L activity is required for cell cycle progression of colorectal carcinoma cells (2016), Biochimie, 122, 208-218 .
[Dana 2019] Dana, D.; Garcia, J.; Bhuiyan, A.I.; Rathod, P.; Joo, L.; Novoa, D.A.; Paroly, S.; Fath, K.R.; Chang, E.J.; Pathak, S.K. Cell penetrable, clickable and tagless activity-based probe of human cathepsin L (2019), Bioorg. Chem., 85, 505-514 .
[Parker 2015] Parker, E.N.; Song, J.; Kishore Kumar, G.D.; Odutola, S.O.; Chavarria, G.E.; Charlton-Sevcik, A.K.; Strecker, T.E.; Barnes, A.L.; Sudhan, D.R.; Wittenborn, T.R.; Siemann, D.W.; Horsman, M.R.; Chaplin, D.J.; Trawick, M.L.; Pinney, K.G. Synthesis and biochemical evaluation of benzoylbenzophenone thiosemicarbazone analogues as potent and selective inhibitors of cathepsin L (2015), Bioorg. Med. Chem., 23, 6974-6992 .
[Luo 2019] Luo, H.; Tie, L.; Cao, M.; Hunter, A.K.; Pabst, T.M.; Du, J.; Field, R.; Li, Y.; Wang, W.K. Cathepsin L causes proteolytic cleavage of chinese-hamster-ovary cell expressed proteins during processing and storage identification, characterization, and mitigation (2019), Biotechnol. Prog., 35, e2732 .
[Jefferson 2016] Jefferson, T.; McShan, D.; Warfield, J.; Ogungbe, I.V. Screening and identification of inhibitors of Trypanosoma brucei cathepsin L with antitrypanosomal activity (2016), Chem. Biol. Drug Des., 87, 154-158 .
[de Sousa 2015] de Sousa, L.R.; Wu, H.; Nebo, L.; Fernandes, J.B.; da Silva, M.F.; Kiefer, W.; Schirmeister, T.; Vieira, P.C. Natural products as inhibitors of recombinant cathepsin L of Leishmania mexicana (2015), Exp. Parasitol., 156, 42-48 .
[Korenc 2015] Korenc, M.; Lenarcic, B.; Novinec, M. Human cathepsin L, a papain-like collagenase without proline specificity (2015), FEBS J., 282, 4328-4340 .
[Sosnowski 2016] Sosnowski, P.; Turk, D. Caught in the act the crystal structure of cleaved cathepsin L bound to the active site of cathepsin L (2016), FEBS Lett., 590, 1253-1261 .
[Shen 2015] Shen, J.D.; Cai, Q.F.; Yan, L.J.; Du, C.H.; Liu, G.M.; Su, W.J.; Ke, C.; Cao, M.J. Cathepsin L is an immune-related protein in Pacific abalone (Haliotis discus hannai) - purification and characterization (2015), Fish Shellfish Immunol., 47, 986-995 .
[Yang 2017] Yang, C.; Lin, X.W.; Xu, W.H. Cathepsin L participates in the remodeling of the midgut through dissociation of midgut cells and activation of apoptosis via caspase-1 (2017), Insect Biochem. Mol. Biol., 82, 21-30 .
[Ma 2019] Ma, C.; Liang, K.; Tang, L.; He, S.; Liu, X.; He, M.; Li, Y. Identification and characteristics of a cathepsin L-like cysteine protease from Clonorchis sinensis (2019), Parasitol. Res., 118, 829-835 .
[BRENDA reference 755110] BRENDA reference 755110 
[Leon-Janampa 2019] Leon-Janampa, N.; Liendo, R.; Gilman, R.H.; Padilla, C.; Garcia, H.H.; Gonzales, A.; Sheen, P.; Pajuelo, M.J.; Zimic, M.; Zimic, M. Characterization of a novel cathepsin L-like protease from Taenia solium metacestodes for the immunodiagnosis of porcine cysticercosis (2019), Vet. Parasitol., 267, 9-16 .